Chlorophyll b degradation
Organism: Arabidopsis thaliana. WikiPathways WP2230.
Classified as: porphyrin and chlorophyll metabolic pathway; obsolete plant cell

In plants the light harvesting complex around the photosystems contain chlorophyll a and b pigment molecules. both Chlorophyll and b helps in photosynthesis by absorbing light energy. Chlorophyll b is degraded into chlorophyll a and ultimately into phenophytins and pheophorbides.

Steps of the pathway:
- chlorophyll b (chlb) -> 7-Hydroxymethylchlorophyll a (HMChl a) (catalysed by Chlorophyll b reductase (CBR) EC:1.1.1.294)
- chlorophyll b (chlb) -> pheophytin b (phein b) (catalysed by Mg-dechelatase (MDC))
- 7-Hydroxymethylchlorophyll a (HMChl a) -> chlorophyll a (catalysed by 7-hydroxymethyl chlorophyll a reductase (HCAR) EC:1.17.7.2)
- 7-Hydroxymethylchlorophyll a (HMChl a) -> 7-Hydroxymethyl pheophytin a (HMPhein a) (catalysed by Mg-dechelatase (MDC))
- chlorophyll a -> pheophytin a (phein a) (catalysed by Mg-dechelatase (MDC))
- pheophytin a (phein a) -> pheophorbide a (pheide a) (catalysed by pheophytinase (PPH) EC:3.1.1.14)
- 7-Hydroxymethyl pheophytin a (HMPhein a) -> pheophytin a (phein a) (catalysed by 7-hydroxymethyl chlorophyll a reductase (HCAR) EC:1.17.7.2)
- 7-Hydroxymethyl pheophytin a (HMPhein a) -> 7-Hydroxymethyl pheophorbide a (HMPheide a) (catalysed by pheophytinase (PPH) EC:3.1.1.14)
- 7-Hydroxymethyl pheophorbide a (HMPheide a) -> pheophorbide a (pheide a) (catalysed by 7-hydroxymethyl chlorophyll a reductase (HCAR) EC:1.17.7.2)
- pheophytin b (phein b) -> 7-Hydroxymethyl pheophytin a (HMPhein a) (catalysed by Chlorophyll b reductase (CBR) EC:1.1.1.294)
- pheophytin b (phein b) -> pheophorbide b (pheide b) (catalysed by pheophytinase (PPH) EC:3.1.1.14)
- pheophorbide b (pheide b) -> 7-Hydroxymethyl pheophorbide a (HMPheide a) (catalysed by Chlorophyll b reductase (CBR) EC:1.1.1.294)

Small molecules: chlorophyll b (chlb), pheophorbide a (pheide a), 7-Hydroxymethylchlorophyll a (HMChl a), pheophytin a (phein a), chlorophyll a, pheophorbide b (pheide b), pheophytin b (phein b), 7-Hydroxymethyl pheophytin a (HMPhein a), 7-Hydroxymethyl pheophorbide a (HMPheide a)

References:
- Shimoda Y et al. (2012) Conversion of chlorophyll b to chlorophyll a precedes magnesium dechelation for protection against necrosis in Arabidopsis. Plant J. PMID 22762131